coumarin
Homo sapiens, Comparative Toxicogenomics Database, MeSH C030123

Coumarin results in increased phosphorylation of protein:
- AATF, ABCC4, ACBD3, ACD, ACSS2, ADD1, ADGRL3, AEBP2, AFF1, AFTPH, AHI1, AKAP11, AKAP8, ALYREF, AMFR, AMPD2, ANAPC2, ANKRD13D, ANKRD26, ANKS3, ANKZF1, ANXA2, AP2M1, AP4E1, APBA3, ARHGAP1, ARHGAP23, ARHGAP35, ARHGEF11, ARHGEF18, ASH1L, ASMTL, ATG13, ATG2B, ATP1A1, ATRN, ATXN1L, ATXN7L3, AZIN1, B4GALT1, BCAS3, BCKDHA, BCL7B, BCLAF3, BDP1, BEGAIN, BET1L, BMS1, BPTF, BRAF, BRAP, BRD2, BRD9, BRF1, BRIX1, BSDC1, BSG, BYSL, HDIP1, C1orf226, C2CD2, C2CD5, TSLIG2, CAAP1, CABLES1, CACNA1A, CAMKK2, CAPZA2, CARMIL1, CASP2, CASP7, CBLL1, CCDC102A, CCDC120, CCDC71, CCDC86, CCDC9, CCNK, CCNL1, CCNT1, CCT3, CCT7, CD109, CD44, CDC25B, CDC37, CDC37L1, CDC42EP1, CDC42EP3, CDCA7L, CDK11A, CDK14, CDK16, CDK2, CDR2L, CDYL, CENPC, CENPV, CEP162, CEP72, CHCHD3, CIRSR, CLASRP, CLCN7, CLIC1, CLK1, CLSPN, CMIP, CMKLR1, CNNM2, CNNM3, COIL, COPE, CPSF7, CSDC2, CSNK1D, CSPP1, CSTF2, CTDSPL, CTNNA1, CTPS1, CTPS2, CUL4B, CXorf38, DAPK1, DCAF10, DCAF12, DCAF6, DCBLD2, DCP1A, DCP2, DDX11L8, DDX46, DDX50, DDX54, DEAF1, DEFB110, DEK, DENND4A, DESI2, DHX36, DIDO1, DIS3L2, DIXDC1, DLG5, DMAP1, DMD, DNAH10, DNAH7, DNAH9 (PMID 35688186)
- DNAJB6, DNAJB7, DNAJC6, DNAJC9, DNMT1, DOK1, DROSHA, DTNBP1, DUS3L, DUT, DYNC1I2, DYRK1A, DZIP3, EDC4, EHD2, EHD4, EIF2AK1, EIF2AK3, EIF2S2, EIF3A, EIF3C, EIF4A3, EIF4G3, ELF1, ELOA, ELP1, EML4, EPB41L1, EPB41L5, EPPK1, EPRS1, ERAL1, ERCC6L, ERF, ESCO2, ESF1, ESS2, ESYT2, ETV3, ETV6, EXOSC1, EZH2, FADD, FAF1, FAM117B, FAM168B, FAM177A1, FAM193A, FAM193B, FAM219A, FAM91A1, FANCE, FANCI, FARP1, FBH1, FBXO42, FGF7, FGFR4, FKBP3, FOLH1B, FOSL2, FOXC1, FOXK1, FOXM1, FOXP2, FOXP4, FTO, FUBP1, FUS, FXR1, FXR2, GATAD2A, GGNBP2, GINS2, GLIS2, GORASP2, GPAM, GSE1, GSK3B, GTF2F1, GTF2H1, GTF3C2, GVINP1, HAUS6, HCFC1, HDAC1, HDAC2, HDAC7, HELLS, HIVEP1, HJURP, HMGCS1, HMX3, HNRNPA2B1, HNRNPD, HNRNPF, HNRNPM, HNRNPUL1, HOOK3, HPGDS, HPS5, HSD3B1, HSF1, HSP90AA1, HSP90AB1, HSPA8, ILF3, INF2, INTS12, INTS13, IQGAP1, IRF3, IVNS1ABP, JPH3, KANK1, KAT5, KAT6A, KAT8, KCTD12, KDM1A, KHDRBS1, KHSRP, KIAA1143, KIF11, KIF13B, KIF18B, KIF22, KIF2C, KLHL6, L3MBTL2, LARP4, LATS1, LDHA, LEMD2, LENG1, LGALSL, LIG3, LIMD1, LIN37, LIN9, LPIN3, LRCH4, LRRC39, LRRFIP1, LSM14A, LUC7L, LUC7L2, LUC7L3, M6PR, MACIR (PMID 35688186)
- MAEL, MAFK, MAGEB6, MAP3K2, MAST3, MBD1, MBD2, MBIP, MBTPS1, MCM10, MCM3AP, MCM5, MCM6, MCM8, MCTP1, MDFIC, MDN1, MECP2, MED1, MED13L, MED26, MEF2D, MEPCE, MET, METAP2, METTL13, METTL3, MICAL3, MINK1, MIS18BP1, MISP, MLLT1, MNAT1, MON1B, MORC2, MRC2, MRE11, MSANTD3, MSH6, MTA2, MTA3, MTDH, MTHFD2, MTMR10, MTMR2, MYBBP1A, MYBL2, MYC, MYCN, MYH9, MYO16, MYO5A, N4BP1, NAB1, NAB2, NAF1, NAGK, NAT8, NBPF10, NCAPD2, NDEL1, NDRG3, NDUFV3, NEDD4, NEK9, NELFA, NELFB, NELFE, NES, NF1, NFIC, NGDN, NOB1, NOL3, NOP56, NOP58, NOTCH2, NPM1, NR2C2, NSD1, NSUN2, NT5C, NTHL1, NUDCD1, NUMB, NUP155, NUP214, NUP50, NUP85, OSBP, OTUB1, OTUD5, P2RY10, P4HTM, PABIR1, PAFAH1B2, PAICS, PAK3, PALMD, PALS1, PANK1, PARVA, PCBP2, PCDH15, PCIF1, PCNX2, PCYOX1, PDE3A, PDE4D, PDE8A, PDLIM1, PDS5A, PEX14, PFKFB2, PFKFB3, PGBD3, PGK1, PGM1, PHAX, PHC1, PHF12, PHF2, PHIP, PHKA2, PI4KB, PICALM, PIP4P1, PJA1, PKP4, PLA2G3, PLAGL1, PLCD3, PLEKHA5, PLEKHG4, PLK1, PLS3, POLA2, POLDIP2, POLDIP3, POLG2, POLM, POLR1F, POM121, POP1, POTEI, PPIL4, PPP1R15B, PPP1R37, PPP5C, PRKAA1 (PMID 35688186)
- PRKACB, PRKAR1A, PRKAR1B, PRKCA, PRKD3, PRKDC, PRKRA, PRPF40B, PRR11, PRR5, PRRC2B, PRXL2C, PSEN2, PSMC3, PTPN2, PTPN6, PTPRF, PTPRK, PTRH2, PTS, PUM1, PUM2, PURB, PUS7, QSER1, R3HDM1, RAB2B, RAB3IL1, RAB42, RAB9A, RALGAPA1, RALGAPB, RANBP3, RAP1GAP2, RAPGEF6, RASSF8, RBBP8NL, RBM14, RBM26, RBM39, RBM7, RBMX, RC3H1, RC3H2, RCOR3, RECQL5, REEP3, RELCH, RERE, RFC2, RIMBP3, RIPK1, RMP24, RNF20, RNF213, RNF220, RNF8, RPAP1, RPL18A, RPLP0P6, RPRD1A, RPS27, RPS3, RPS6KA4, RPTOR, RRN3, RRP7A, RUNDC3B, SAC3D1, SART1, SBK3, SEC31A, SECISBP2L, SELENOS, SEMA3F, SENP1, SEPHS1, SERINC1, SET, SETD5, SETDB1, SF3A1, SH2D3A, SH2D4A, SH3KBP1, SH3RF1, SIK1, SIRT2, SLAIN2, SLC16A7, SLC25A37, SLC29A1, SLC35G2, SLC39A10, SLC39A14, SMC1A, SMC3, SMG1, SMG9, SMIM13, SMNDC1, SMTN, SNRNP200, SNTB2, SNX17, SNX29, SNX9, SORBS3, SOX6, SP3, SPAG5, SPEG, SPNS1, SPRTN, SRGAP1, SRP72, SRSF4, SRSF6, SSB, STARD3NL, STAT1, STAT3, STK26, STK3, STX16, STX6, SUFU, SUGP1, SUN2, SUPT16H, SUPT6H, SURF6, SUV39H1, SUZ12, SYNPO, SYNRG, TAF15, TAF1C, TAF9B, TAOK3, TARBP2, TASOR2, TBC1D17, TBC1D23, TBC1D9B, TDP1, TDRD3, TEAD1, TELO2, TFAP2A (PMID 35688186)
- TFAP4, TFDP1, TFPT, TGFB1I1, THOC1, THUMPD3, TLK2, TMEM101, TMEM230, TNIP2, TNK1, TNPO2, TOM1L1, TOMM22, TOMM70, TOP2A, TP53BP2, TPD52L2, TRA2A, TRAF2, TRERF1, TRIM2, TRIM24, TRIM29, TRIM36, TRIO, TRMT1L, TRPT1, TRUB1, TSC22D2, TTC1, TTF1, TTK, TTN, TUBA1B, TUBB, TXLNA, TXLNG, TXNIP, UBA1, UBE2J1, UBE4B, UBL7, UBR2, UGGT2, UIMC1, UROD, USO1, USP1, USP32, USP36, USP47, USP8, UTP18, VANGL1, VAPB, VAT1, VAX2, VCL, VIRMA, VPS50, WDR3, WDR62, WIZ, WRAP53, WWC2, WWC3, XIRP2, XPO4, XRCC1, XRCC2, XRCC6, YTHDC1, ZBTB17, ZBTB3, ZC3H14, ZC3HAV1, ZC3HC1, ZDHHC20, ZFYVE26, ZHX1, ZKSCAN8, ZNF217, ZNF362, ZNF446, ZNF561, ZNF566, ZNF579, ZNF592, ZNF609, ZNF768, ZNHIT6, ZRSR2, ZSCAN31, ZWILCH, ZXDB, ZYX, ZZEF1 (PMID 35688186)

Coumarin results in decreased phosphorylation of protein:
- AAK1, ABCC1, ABCC2, ABCC5, ABCF1, ABI1, ABL1, ACAP2, ACTB, ADARB2, ADCY9, ADD3, ADNP, ADRM1, AFF4, AIF1L, AKAP1, AKAP12, ALKBH5, ALPI, ALPP, AMOTL1, ANKIB1, ANKRD11, ANKRD17, ANKRD36, AOC3, AP2B1, AP3D1, APC, API5, ARFGEF2, ARGLU1, ARHGAP32, ARHGAP45, ARHGEF16, ARID2, ARID4B, ARK2N, ARL6IP6, ARMC1, ASPSCR1, ASXL1, ATAD1, ATAD2, ATF7, ATF7IP, ATG9A, ATP11C, ATP2B1, BAG6, BANF1, BASP1, BBLN, BCL7C, BCL9L, BCR, BEST1, BMP2K, BNIP3, BRAT1, BRD1, BRD4, BRIP1, BRSK2, BRWD1, C1orf174, C1orf52, C22orf31, C2CD2L, C5, CALD1, CAP2, CARHSP1, CASP8AP2, CAVIN1, CBARP, CC2D1A, CCDC6, CCNA2, CDC42BPB, CDCA3, CDK12, CDK13, CDK5RAP3, CENPT, CEP131, CEP152, CEP76, CEP95, CFAP74, CFL2, CHAF1A, CHD3, CHD9, CHEK1, CHRNB4, CIT, CIZ1, CKAP4, CLCC1, CLIP1, CLK3, CLN6, COG1, COPA, CPS1, CTDSPL2, CUL7, CXCR4, DAB2IP, DAP, DAPK3, DBNL, DBT, DDX10, DDX21, DDX31, DENND3, DENND4C, DLG1, DLGAP5, DMWD, DMXL2, DNAJC1, DNAJC27, DNAJC5, DNMT3A, DOT1L, DPYSL2, DSN1, DSP, DST, EDC3, EEF1AKMT2, EIF2A, EIF3K, EIF4EBP1, EML5, ENSA, ENTR1, EPB41, ERBB2, ERBIN, ERCC4, ERCC5, ETV5, FAM169A, FAM219B, FAM53C (PMID 35688186)
- SACK1B, FANCD2, FANCM, FAT4, FEZ2, FGD1, FHOD1, FKBP4, FLCN, FLNA, FLOT1, FNBP1, FNBP1L, FNBP4, FNIP1, FNTA, FOXA1, FOXF1, FOXJ3, FOXK2, FOXN3, FOXO3, FRA10AC1, FRS2, FTSJ3, FZD6, G3BP2, GAB1, GDAP1, GEMIN5, GIT2, GLYR1, GMIP, GMPS, GNL1, GOLGA3, GRAMD1A, GSK3A, GSTM3, GTF2I, GTF3C1, GTPBP1, GTSE1, H1-5, H2BC17, HASPIN, HEATR6, HELQ, HELZ, HERC2, HIPK1, HLCS, HMCES, HMGA1, HMGN1, HMGXB4, HNRNPC, HNRNPL, HNRNPU, HOXC10, HPRT1, HSDL1, HSP90AA2P, HTT, IBTK, ICE2, IGF2BP3, ING5, INO80, INO80E, ITPR3, ITPRID2, JADE3, JRKL, KANK2, KANSL3, KATNIP, KCTD10, KDM4B, KDM5C, KIAA1217, KIF15, KIF4A, KLHDC4, KMT2D, KNOP1, KNSTRN, KPNA6, LAMTOR1, LATS2, LCOR, LEO1, LMNB2, LPO, LRBA, LRTM3, LSM11, LSM14B, LYAR, LYSMD2, LZTS2, MADD, MAP4, MAP4K4, MAP7D1, MAPK6, MAPRE1, MARCKS, MARCKSL1, MARK2, MASTL, MATR3, MAVS, MBD4, MCL1, MCM4, MCM7, MED13, MED19, MFF, MGA, MGAT4B, MIA2, MIDEAS, MLLT6, MRPS24, MRTFB, MSANTD2, MSANTD4, MTA1, MTCL1, MTMR9, MUS81, MYBL1, MYH10, MYO1E, MYPN, MYZAP, NASP, NCAPD3, NCAPG, NCAPH, NUCLEOLIN, NCOA2, NCOA3, NCOA7, NDC1, NDRG1, NEDD4L, NEURL4 (PMID 35688186)
- NF2, NFIB, NFKB1, NFXL1, NHERF1, NHERF2, NIBAN1, NIFK, NIPBL, NKRF, NOC3L, NOL4, NOL4L, NOL8, NOM1, NOMO1, NOP2, NOS1AP, NOSIP, NOTCH3, NPHP4, NRG1, NRG3, NSD2, NSD3, NUDC, NUFIP2, NUMA1, NUP107, NUP188, NUP42, NUP98, NVL, OBSL1, OGFR, OIP5, ORC1, OSBPL8, PACC1, PACSIN3, PAGR1, PAK4, PALM, PALM2AKAP2, PARG, PARP16, PAXIP1, PBK, PBRM1, PBX2, PCF11, PCGF6, PCM1, PDCD11, PDCD4, PDE7B, PDZRN4, PEX1, PEX19, PGRMC1, PHF8, PHKA1, PHLDB1, PHLDB2, PIAS1, PIPSL, PKN1, PKN2, PKP3, PLAGL2, PLCL2, PLEKHM2, PLK2, PNN, PNPLA6, POLE4, PPFIA1, PPP1R10, PPP1R13L, PPP1R9A, PPP1R9B, PPP2R5D, PPP2R5E, PPP6R3, PRC1, PRDM1, PRICKLE1, PRKCD, PRKCH, PRKCI, PRKD2, PRP4K, PRPF31, PRPF38B, PRPF6, PRR12, PRR14L, PRR5L, PSMA5, PTBP1, PTDSS1, PTPN3, PUS1, PUS7L, PXYLP1, RAB11FIP1, RAB11FIP5, RABEP1, RACGAP1, RAD21, RAD23A, RAD23B, RALGPS2, RANBP9, RASAL2, RB1, RBBP5, RBBP6, RBBP8, RBM15B, RBM17, RBM6, RBSN, REPS1, RETREG3, REXO4, RFC1, RHBDF2, RIC8A, RIPK2, RMI1, RNASEH1, RNF168, RNF214, RNH1, ROCK1, RPGR, RPL14, RPL19, RPL26, RPL30, RPLP2, RPRD1B, RPS3A, RPS6, RPS6KB1, RPS6KB2, RPS6KC1, RPS9, RREB1 (PMID 35688186)
- RRP15, RRP9, RSF1, SAFB2, SAMD4A, SAMHD1, SAP30BP, SCAMP1, SDCBP, SEC61A1, SEMA6A, SENP6, SETD1A, SETD2, SETX, SF3B2, SFMBT1, SFSWAP, SH3BP4, SH3BP5L, SHC1, SIGLEC1, SIK2, SIN3B, SIPA1, SIPA1L3, SKIC2, SKP1, SLBP, SLC16A3, SLC19A1, SLC1A3, SLC20A1, SLC20A2, SLC26A2, SLC35B2, SLC35F2, SLC39A3, SLC39A7, SLC4A1AP, SLCO4A1, SLIT1, SLTM, SMAD5, SMARCC1, SMARCC2, SMG6, SNAPC4, SND1, SNIP1, SNUPN, SNX33, SOS1, SP1, SP100, SP4, SPC24, SPECC1L, SPRYD3, SRSF1, SRSF11, STIM2, STIP1, STK11IP, STK39, STRN, STRN3, STXBP5L, SUB1, SUN3, SUV39H2, SYAP1, SYDE1, SYNE1, TACC1, TACC3, TAF12, TANC1, TANK, TAOK1, TASOR, TAX1BP3, TBC1D15, TBC1D22A, TBX3, TCEA1, TCEAL4, TCF12, TCF25, TCF3, TCP1, TCP11L1, TFE3, TFRC, TGOLN2, TGS1, THAP4, THOC2, TIGD2, TLE4, TMEM237, TMEM87A, TMEM94, TMIGD2, TNRC6B, TOM1, TOP2B, TOPORS, TPD52L1, TPX2, TRAFD1, TRAM1, TRIM25, TRIM56, TRIP12, TRPS1, TRRAP, TSHZ2, UBE2O, UBR5, UBTF, UBXN7, ULK1, UPF1, UPF3B, USP34, USP37, USP42, VAMP1, VCPIP1, VEZT, VGLL4, VPS26B, VPS4B, VTI1B, WAPL, WDR13, WDR44, WDR81, WEE1, WFS1, WWC1, WWP2, XPC, XPR1, XRCC4, XRN1, XRN2, YBX1, YBX3 (PMID 35688186)
- YJU2, YTHDF1, ZBTB1, ZBTB11, ZBTB21, ZBTB33, ZBTB7A, ZBTB9, ZC3H13, ZFYVE16, ZNF106, ZNF112, ZNF121, ZNF276, ZNF33B, ZNF407, ZNF511, ZNF644, ZNF692, ZRANB2, ZRANB3, ZZZ3 (PMID 35688186)

Coumarin affects the phosphorylation of protein:
- ABL2, ABLIM1, ACIN1, AFAP1, AHCTF1, AHNAK, AJUBA, AKAP13, AKT1S1, AMOTL2, ANAPC1, ANKS1A, ANLN, ARAF, ARFGAP1, ARHGAP18, ARHGAP21, ARHGAP5, ARHGEF12, ARHGEF2, ARID1A, ATAD2B, ATG16L1, ATN1, ATP6V0A2, ATRX, ATXN2, ATXN2L, AVL9, BABAM1, BAG3, BAIAP2, BAIAP2L1, BAP1, BAZ1B, BAZ2A, BBX, BCL2L13, BCLAF1, BCOR, BCORL1, BOD1L1, BOP1, BRCA1, BRD3, BRPF1, BUD13, C19orf47, C9orf40, CAMSAP1, CASC3, CASKIN2, CDC27, CDC42EP4, CDC5L, CDCA5, CDK1, CDK11B, CEP170, CEP170B, CHAF1B, CHAMP1, CHD1, CHD4, CHD7, CHD8, CKAP5, CLASP1, CLASP2, CLC, CMTR1, COBL, COBLL1, CRACD, CREB1, CRYBG3, CTNND1, CTTN, CTTNBP2NL, CUX1, CWC22, DAXX, DBN1, DDX17, DDX20, DDX24, DDX42, DDX59, DIP2B, DNTTIP2, DPF2, DTL, DYNC1LI1, EAPP, EEF1D, EEF2, EGFR, EHBP1, EIF4B, EIF4G1, EIF5B, ELAC2, ELF2, EMD, EME1, EMSY, EP300, EP400, EPB41L2, EPS15L1, EXO1, FAM234B, SACK1H, FCHO2, FERMT2, FIP1L1, FKBP15, GAA, GAPDH, GBF1, GGTLC3, GIT1, GMEB2, GMNN, GORASP1, GPATCH4, GPHN, GPRIN1, GRAMD1B, GRIP1, GTF3C4, HDGFL2, HECTD4, HERC1, HIRIP3, HNRNPA1, HNRNPH1, HNRNPK, HNRNPLL, HTATSF1, HUWE1, ICE1, IL1RAP, INCENP, IPO5, IRS1, IRS2, ITSN2, IWS1, JADE2 (PMID 35688186)
- JMJD1C, JPH1, JUND, KAT7, KCTD3, KDM2A, KIAA0319L, KIAA1671, KIDINS220, KIF21A, KIF24, KMT2A, KRT18, LARP1, LARP4B, LASP1, LIG1, LIMA1, LIMCH1, LLGL2, LMNA, LMO7, LPIN2, LRCH1, LRRC47, LRWD1, LTV1, LUZP1, MACF1, MAF1, MAP1B, MAP1S, MAP3K7, MAPT, MARK3, MAST2, MCM2, MCRIP2, MDC1, MICALL1, MIER3, MITF, MKI67, MPDZ, MPHOSPH8, MPRIP, MRTFA, MTOR, MTSS2, MXRA7, MYCBP2, MYO18A, MYO9B, NAA10, NAA30, NAP1L1, NAV2, NCAPH2, NCBP3, NCOA5, NCOR1, NCOR2, NEXN, NFAT5, NFATC2IP, NFATC3, NFIA, NFRKB, NFX1, NHSL3, NKAP, NKTR, NOC2L, NOLC1, NSRP1, NUAK1, NUCKS1, NUP153, NUP35, NUP93, NYAP2, OFD1, ORC2, PABIR2, PAK2, PALLD, PARD3, PBXIP1, PCBP1, PDLIM2, PDLIM5, PDS5B, PDXDC1, PEAK1, PELP1, PHACTR4, PHC3, PHF10, PHF14, PHF23, PI4KA, PIMREG, PKM, PKP2, PLEC, PLEKHG2, PLEKHG3, PLOD1, PML, POGZ, POLR1G, POLR2A, POM121C, PPFIBP1, PPHLN1, PPIG, PPM1D, PPP1R12A, PPP1R12C, PPP1R2, PPP4R2, PRAG1, PRKAB2, PROSER2, PRPF40A, PRPSAP1, PRRC2A, PRRC2C, PSIP1, PWP2, PXN, RAB3IP, RABGEF1, RABL6, RAD9A, RAF1, RAI1, RAI14, RALBP1, RANBP2, RANGAP1, RAPGEF2, RAPH1, RBM12B, RBM15, RBM33, RBM8A, RCOR2, RETREG2, RGPD3 (PMID 35688186)
- RIF1, RIN1, RNF146, RPRD2, RPS6KA3, RRM2, RRP1B, RRP8, RSL1D1, SACS, SAMD4B, SBF2, SCAF1, SCAF11, SCRIB, SEC16A, SERBP1, SF3B1, SHROOM1, SHROOM3, SHTN1, SIN3A, SIX4, SKP2, SLC1A5, SLC4A7, SLK, SMARCA1, SMARCA4, SMARCAD1, SMARCD2, SON, SORBS2, SPAG9, SPATA2, SPECC1, SPEN, SPINDOC, SPTBN1, SQSTM1, SRCAP, SRPK2, SRRM1, SRRM2, SRRT, SRSF10, SRSF9, SSH2, STAG2, STK10, SUPT5H, SVIL, SYNJ1, TACC2, TANC2, TBC1D10B, TBC1D4, TBC1D5, TCOF1, TEX2, TFIP11, THRAP3, TICRR, TJP1, TJP2, TLE3, TMEM245, TMPO, CNOT12, TNS3, TOR1AIP1, TOR1AIP2, TP53BP1, TPR, TRA2B, TRIM28, TSC22D4, TTC28, UBAP2L, UBR4, URI1, USP16, USP20, UTP14A, VAMP3, VAPA, VIM, WAC, WBP11, WDR43, WNK1, WRNIP1, XPO1, YAP1, ZC3H11A, ZC3H18, ZC3H4, ZDHHC5, ZFC3H1, ZFHX3, ZMYM2, ZMYM3, ZMYND8, ZNF148, ZNF185, ZNF316, ZNF318, ZNF638, ZNF687 (PMID 35688186)

Coumarin analog results in decreased expression of mRNA:
- AIFM1, BCL2, BIRC5, CAPN1, CCND1, CCNE1, CDH2, CDK2, CDK4, CLDN3, CLDN4, CTNNB1, CXCL8, IL6, MDM2, MMP2, MMP9, PARP1, SNAI2, ZEB1 (PMID 32578917)

Coumarin analog results in increased expression of mRNA:
- BAD, BAX, BID, CASP3, CASP8, CASP9, CDH1, CDKN1A, CTSB, CYCS, HIF1A, KDR, NOS2, PCNA, TGFB1, TIMP2, TIMP4, TP53, TRADD, VEGFA (PMID 32578917)

Coumarin analog results in increased expression of protein:
- CDH1, NOS2, TNF, TP53 (PMID 32578917)
- BAK1, BBC3 (PMID 31199928)

Coumarin results in decreased activity of protein:
- CA1, CA2 (PMID 22077347)
- CYP2A6 (PMID 16035375)
- PARP1 (PMID 17669606)

Coumarin analog results in decreased expression of protein:
- IL1B, IL6, VIM (PMID 32578917)

Coumarin analog results in increased cleavage of protein:
- CASP3 (PMID 32578917)
- PARP1 (PMID 31199928)

Coumarin results in increased expression of protein:
- BAX (PMID 15964220)

Coumarin results in decreased expression of protein:
- BCL2 (PMID 15964220)

Coumarin analog results in decreased activity of protein:
- CAT (PMID 32578917)

Coumarin binds to protein:
- CYP2A6 (PMID 24924949)

Coumarin results in decreased expression of mRNA:
- MGP (PMID 19350115)

Interactions in context:
- coumarin analog results in decreased expression of and results in decreased phosphorylation of AKT1 protein (PMID 32578917)
- CYP1A2 protein results in increased metabolism of coumarin (PMID 34334558)
- [CYP1A2 protein results in increased metabolism of coumarin] which results in increased abundance of 2-hydroxyphenylacetic acid (PMID 34334558)
- [CYP1A2 protein results in increased metabolism of coumarin] which results in increased abundance of 7-hydroxycoumarin (PMID 34334558)
- CYP2A13 gene polymorphism results in decreased hydroxylation of coumarin (PMID 17922361)
- CYP2A13 protein results in increased hydroxylation of coumarin (PMID 17922361)
- [5-chlorotryptamine analog results in decreased activity of CYP2A6 protein] which results in decreased metabolism of coumarin (PMID 26599973)
- [5-fluoro-alpha-methyltryptamine results in decreased activity of CYP2A6 protein] which results in decreased metabolism of coumarin (PMID 26599973)
- [5-methyltryptamine analog results in decreased activity of CYP2A6 protein] which results in decreased metabolism of coumarin (PMID 26599973)
- [7-methyltryptamine analog results in decreased activity of CYP2A6 protein] which results in decreased metabolism of coumarin (PMID 26599973)
- coumarin inhibits the reaction [CYP2A6 protein results in increased glutathionylation of Lamotrigine] (PMID 19961160)
- CYP2A6 exon SNP results in decreased metabolism of coumarin (PMID 15618666)
- CYP2A6 exon SNP results in increased metabolism of coumarin (PMID 11237731)
- CYP2A6 promoter SNP affects the metabolism of coumarin (PMID 14583682)
- CYP2A6 protein affects the metabolism of coumarin (PMID 12818727, 15626586, 15980104)
- CYP2A6 protein binds to and results in increased metabolism of coumarin (PMID 16207711)
- CYP2A6 protein mutant form affects the metabolism of coumarin (PMID 15980104)
- CYP2A6 protein polymorphism results in increased hydroxylation of coumarin (PMID 15681899)
- CYP2A6 protein results in increased hydroxylation of coumarin (PMID 10616189, 11376561, 11393269)
- CYP2A6 protein results in increased metabolism of and affects the abundance of coumarin (PMID 16126166)
- CYP2A6 protein results in increased metabolism of coumarin (PMID 11504148, 11684323, 11779172)
- [CYP2A6 protein results in increased metabolism of coumarin] which results in increased chemical synthesis of 7-hydroxycoumarin (PMID 32198085)
- [indopan analog results in decreased activity of CYP2A6 protein] which results in decreased metabolism of coumarin (PMID 26599973)
- [indopan results in decreased activity of CYP2A6 protein] which results in decreased metabolism of coumarin (PMID 26599973)
- Methoxsalen inhibits the reaction [CYP2A6 protein results in increased metabolism of coumarin] (PMID 21915887)
- nitrosobenzylmethylamine inhibits the reaction [CYP2A6 protein results in increased hydroxylation of coumarin] (PMID 10616189)
- [N,N-diisopropyltryptamine analog results in decreased activity of CYP2A6 protein] which results in decreased metabolism of coumarin (PMID 26599973)
- perfluorooctane sulfonic acid inhibits the reaction [CYP2A6 protein results in increased hydroxylation of coumarin] (PMID 21964418)
- Proadifen inhibits the reaction [CYP2A6 protein results in increased metabolism of coumarin] (PMID 8819299)
- Tranylcypromine inhibits the reaction [CYP2A6 protein results in increased metabolism of coumarin] (PMID 21915887)
- [Tranylcypromine results in decreased activity of CYP2A6 protein] which results in decreased metabolism of coumarin (PMID 26599973)
- [Tryptamines analog results in decreased activity of CYP2A6 protein] which results in decreased metabolism of coumarin (PMID 26599973)
- CYP2C9 protein polymorphism affects the metabolism of coumarin (PMID 17849045)
- CYP2C9 protein polymorphism affects the susceptibility to coumarin (PMID 23582453)
- CYP2E1 protein results in increased metabolism of coumarin (PMID 34334558)
- [CYP2E1 protein results in increased metabolism of coumarin] which results in increased abundance of 2-hydroxyphenylacetic acid (PMID 34334558)
- F9 exon polymorphism results in increased susceptibility to coumarin (PMID 11307814)
- F9 protein mutant form results in increased susceptibility to coumarin (PMID 11307814)
- coumarin analog inhibits the reaction [[HSD17B1 protein co-treated with NADP] results in increased reduction of Estrone] (PMID 21232530)
- coumarin analog results in decreased expression of and results in decreased activity of MMP9 protein (PMID 32578917)
- [coumarin results in decreased activity of PARP1 protein] inhibits the reaction [Tetrachlorodibenzodioxin results in decreased abundance of NAD] (PMID 17669606)
- [coumarin results in decreased activity of PARP1 protein] inhibits the reaction [Tetrachlorodibenzodioxin results in decreased abundance of NADP] (PMID 17669606)
- VKORC1 gene mutant form results in decreased susceptibility to coumarin (PMID 18278162)
- VKORC1 gene mutant form results in increased susceptibility to coumarin (PMID 18278162)
- VKORC1 promoter SNP results in increased susceptibility to coumarin (PMID 17849045)

Effects on cell and tissue processes:
- coumarin analog results in increased apoptotic process, in A549 Cells (PMID 32578917)
- coumarin analog results in increased cell death, in Colon, Cell Line, Tumor (PMID 31199928)
- coumarin analog results in decreased cell population proliferation, in HCT116 Cells (PMID 31199928)
- coumarin analog results in decreased cell population proliferation, in Colon, Cell Line, Tumor (PMID 31199928)
- coumarin analog results in decreased cell population proliferation, in HT29 Cells (PMID 31199928)
- [astragaloside A co-treated with atractylenolide I co-treated with Rifampin co-treated with coumarin] results in decreased cellular metabolic process, in Hep G2 Cells (PMID 35354423)
- [astragaloside A co-treated with coumarin co-treated with Rifampin] results in decreased cellular metabolic process, in Hep G2 Cells (PMID 35354423)
- [astragaloside A co-treated with coumarin] results in decreased cellular metabolic process, in Hep G2 Cells (PMID 35354423)
- [atractylenolide I co-treated with coumarin co-treated with Rifampin] results in decreased cellular metabolic process, in Hep G2 Cells (PMID 35354423)
- [atractylenolide I co-treated with coumarin] results in decreased cellular metabolic process, in Hep G2 Cells (PMID 35354423)
- coumarin analog results in decreased cellular metabolic process, in A549 Cells (PMID 32578917)
- coumarin results in decreased cellular metabolic process, in Hepatocytes, Cell Line, Transformed, Spheroids, Cellular (PMID 34762139)
- coumarin results in decreased cellular metabolic process, in Hep G2 Cells (PMID 35354423)
- [Econazole co-treated with coumarin] results in decreased cellular metabolic process, in Hep G2 Cells (PMID 35354423)
- [Rifampin co-treated with coumarin co-treated with Econazole] results in decreased cellular metabolic process, in Hep G2 Cells (PMID 35354423)
- [Rifampin co-treated with coumarin] results in decreased cellular metabolic process, in Hep G2 Cells (PMID 35354423)
- coumarin analog results in increased cellular response to DNA damage stimulus, in A549 Cells (PMID 32578917)
- [coumarin analog results in increased negative regulation of mitotic cell cycle] which results in increased G0 to G1 transition, in A549 Cells (PMID 32578917)
- coumarin analog affects glutathione peroxidase activity, in A549 Cells (PMID 32578917)
- coumarin analog results in decreased membrane organization, in A549 Cells, Lysosomes (PMID 32578917)
- coumarin analog results in increased mitochondrial depolarization, in A549 Cells, Mitochondria (PMID 32578917)
- coumarin analog results in increased negative regulation of mitotic cell cycle, in A549 Cells (PMID 32578917)
- coumarin analog affects reactive oxygen species metabolic process, in A549 Cells, Intracellular Space (PMID 32578917)
- [coumarin analog affects reactive oxygen species metabolic process] which results in increased abundance of Reactive Oxygen Species, in A549 Cells (PMID 32578917)
- [coumarin analog affects reactive oxygen species metabolic process] which results in increased abundance of Reactive Oxygen Species, in A549 Cells, Intracellular Space (PMID 32578917)
- coumarin analog results in decreased wound healing, spreading of cells, in Colon, Cell Line, Tumor (PMID 31199928)
- coumarin analog results in decreased wound healing, spreading of cells, in A549 Cells (PMID 32578917)
